# Atxn3 (ataxin 3)

Organism: Mus musculus
Source: PhosphoSitePlus regulatory sites

Modified sites with a known effect (1):
- S29 phosphorylation: LLQGEYFsPVELSSI | domain Josephin | function: intracellular localization | PMID 20347968

Protein type: DEUBIQUITINASE; DNA repair, damage; EC 3.4.19.12; Protease; Transcription regulation; Ubiquitin-specific protease
UniProt: Q9CVD2
